# Peripheral blood monocytes
Organism: Homo sapiens
Source: UniProt tissue, tissue

Members (11):
CLEC2A, CLEC5A, FLT1, GBP5, INPPL1, LILRA3, MMP12, MNDA, NCF1, RBM4, RGS1